MNXR179605: RXN66-316-(NADP)

Reaction: NADP(+) + 4alpha-formylzymosterol = O2 + NADPH + 4alpha-hydroxymethylzymosterol
Not balanced or not checked.
Compounds:
- NADP(+) (MNXM5; chebi:58349), C21H25N7O17P3, charge -3, SMILES NC(=O)C1=CC=C[N+]([C@@H]2O[C@H](COP(=O)([O-])OP(=O)([O-])OC[C@H]3O[C@@H](N4C=NC5=C4N=CN=C5N)[C@H](OP(=O)([O-])[O-])[C@@H]3O)[C@@H](O)[C@H]2O)=C1
- 4alpha-formylzymosterol (MNXM739479; chebi:146131), C28H44O2, charge 0, SMILES CC(C)=CCC[C@@H](C)[C@H]1CC[C@H]2C3=C(CC[C@]12C)[C@@]1(C)CC[C@H](O)[C@@H](C=O)[C@@H]1CC3
- O2 (MNXM735438; chebi:15379), O2, charge 0, SMILES O=O
- NADPH (MNXM738702; chebi:57783), C21H26N7O17P3, charge -4, SMILES NC(=O)C1=CN([C@@H]2O[C@H](COP(=O)([O-])OP(=O)([O-])OC[C@H]3O[C@@H](N4C=NC5=C4N=CN=C5N)[C@H](OP(=O)([O-])[O-])[C@@H]3O)[C@@H](O)[C@H]2O)C=CC1
- 4alpha-hydroxymethylzymosterol (MNXM741158; chebi:146130), C28H46O2, charge 0, SMILES CC(C)=CCC[C@@H](C)[C@H]1CC[C@H]2C3=C(CC[C@]12C)[C@@]1(C)CC[C@H](O)[C@@H](CO)[C@@H]1CC3

The same reaction in each source database:
- ModelSEED rxn31043 (RXN66-316-(NADP); reac_1248): NADPH + O2 + 4alpha-hydroxymethyl-5alpha-cholesta-8,24-dien-3beta-ol = NADP + 4alpha-formyl-5alpha-cholesta-8,24-dien-3beta-ol
